Tra2b (MGI:MGI:106016)
GO-CAM causal activity model. Organism: Mus musculus.

Annotated activities:
- Tra2b acts causally upstream of or within positive regulation of mRNA splicing, via spliceosome (occurs in brain) [PMID 22194695]
- Tra2b acts causally upstream of or within cerebral cortex regionalization [PMID 24586484]
- Tra2b acts causally upstream of or within positive regulation of mRNA splicing, via spliceosome [PMID 22194695]
- Tra2b acts causally upstream of or within negative regulation of mRNA splicing, via spliceosome [PMID 22194695]
- Tra2b acts causally upstream of or within embryonic brain development (occurs in brain) [PMID 22194695]
- Tra2b has poly-purine tract binding; occurs in testis [PMID 22194695]
- Tra2b has pre-mRNA binding; occurs in testis [PMID 22194695]
Other statements:
- Tra2b (located in nuclear inner membrane (part of retinal rod cell; part of retina)) [PMID 23932931]
- Tra2b (located in nucleus (part of retinal cone cell; part of retina)) [PMID 23932931]
- Tra2b (located in nucleus (part of spermatocyte; part of testis)) [PMID 22194695]
- Tra2b (located in nucleus (part of testis; part of spermatid)) [PMID 22194695]